methyl indole-3-acetate interconversion

Organisms with evidence: Populus trichocarpa, Arabidopsis thaliana
Source: PlantCyc 17.0

Steps:
1. S-adenosyl-L-methionine + (indol-3-yl)acetate => methyl (indol-3-yl)acetate + S-adenosyl-L-homocysteine (EC 2.1.1.278; RXN-9825)
   enzyme: indole-3-acetate carboxyl methyltransferase [Picea glauca], gene not recorded; evidence: PMID 19369216. Note: PgIAMT1 is a member of the SABATH family of methyltransferases. Purified recombinant PgIAMT1 has a kcat of 0.08 s^-1 with (indol-3-yl)acetate and a calculated catalytic efficiency of 4414 s^-1 M^-1 (Kcat/Km).
   enzyme: indole-3-acetate carboxyl methyltransferase [Arabidopsis thaliana], encoded by AT5G55250; evidence: PMID 18367217, 16169896, 12897246, 17499822. Note: IAMT1 is capable of methylating indole-3-acetic acid (IAA) in vitro [PMID 12897246, 16169896]. Methylation fundamentally affects the biochemical properties of this major phytohormone by changing it from an acidic compound to a nonpolar compound. The biological function of methyl-IAA (MeIAA) is still under investigation, but, low levels of this compound can be detected in Arabidopsis tissue. In addition, overexpression of the IAMT1 enzyme can cause several auxin-related phenotypes including leaf curvature and altered gravitropism. IAMT1 transcript expression varies across tissues and throughout development. There is a notably high level of expression in leaf margins with correlates well with the phenotypes observed in plants with altered levels of IAMT1. IAMT1 is a member of the SABATH family of methyltransferases. Purified recombinant AtIAMT1 has a kcat of 0.092 s^-1 with (indol-3-yl)acetate and a calculated catalytic efficiency of 2200 s^-1 M^-1 (Kcat/Km). Structural analysis has identified the S-adenosyl-L-methionine binding pocket of the SAM-salicylic acid methyltransferase member of the SABATH family from Clarkia breweri, and AtIAMT1 shares all of the conserved amino acids in this pocket. However, the tryptophan226 residue in the salicyclic acid binding pocket is replaced by a glycine in both PtIAMT1 and AtIAMT1, suggesting that this residue is important for determining substrate specificity [PMID 12897246, 17499822].
   enzyme: indole-3-acetate carboxyl methyltransferase [Populus trichocarpa], encoded by IAMT1 (JGI-753205); activated by Zn2+, K+; inhibited by Cu2+, Mn2+, Fe2+; evidence: PMID 17499822, 12897246. Note: PtIAMT1 is a member of the SABATH family of methyltransferases. Purified recombinant PtIAMT1 has a catalytic activity of 60 pkat/mg protein for indole-3-acetate and a calculated catalytic efficiency of 4782 s^-1 M^-1 (Kcat/Km). This enzyme also has a lower catalytic activity of 6.6 pkat/mg protein with indole-3-butryic acid. PtIAMT1 has also been tested with salicylic acid, benzoic acid, jasmonic acid, and farnesoic acid, which are substates of other SABATH proteins, but, no activity is reported for these compounds. Structural analysis has identified the S-adenosyl-L-methionine binding pocket of the SAM-salicylic acid methyltransferase member of the SABATH family from Clarkia breweri, and PtIAMT1 shares all of the conserved amino acids in this pocket. However, the tryptophan226 residue in the salicyclic acid binding pocket is replaced by a glycine in both PtIAMT1 and AtIAMT1, suggesting that this residue is important for determining substrate specificity. Transcript analysis reveals that PtIAMT1 is expressed at high levels in young leaves and stems, and at low levels in roots. No expression is detected in old leaves.
   follows step 2
2. methyl (indol-3-yl)acetate + H2O => H+ + (indol-3-yl)acetate + methanol (EC 3.1.1.1; RXN-10711)
   enzyme: methyl indole-3-acetate methylesterase [Arabidopsis thaliana], encoded by AT3G10870; evidence: PMID 18467465. Note: MES17, one of several carboxylesterases identified in Arabidopsis, can hydrolyze methyl indole-3-acetate (MeIAA) to release free IAA, an important phytohormone. It shows substrate specificity in vitro, and, unlike several other methylesterase family members, it does not have the ability to act on methyl jamsonate, methyl salicylate, or methyl gibberellates. A recombinant form of the enzyme purified from E.coli has a Kcat value of 0.18 s^-1 when measured using MeIAA at a pH of 7.5. The activity of this enzyme can be strongly inhibited (44%-75%) by 5 mM Fe2+, Fe3+, Cu2+, Zn 2+, whereas 5 mM Ca2+ and Mn 2+ only cause a mild reduction in enzyme activity. MES17 hydrolase activity is not affected by 5 mM Na+, Mg2+, K+, or NH4+. Several other methylesterases in Arabidopsis, namely MES1, MES2, MES3, MES7, MES9, MES16, and MES18 can cleave MeIAA in vitro but their in vivo role in MeIAA catabolism has not been confirmed.

Genes (3): AT5G55250, IAMT1, AT3G10870

Identifier: PWY-6303
Pathway class: Auxin Biosynthesis; Metabolite Interconversion
References: PMID 19369216, 18467465, 16169896, 17499822, 15749753, 17916738, 18367217

Summary:
Indole-3-acetic acid (IAA) is an abundant form of the potent phytohormone auxin. It affects many aspects of plant growth and development and also participates in responses to biotic and abiotic stimuli [PMID 15749753, 18541211]. IAA can be conjugated to a number of small molecules, including sugars and amino acids and it can be modified with additional functional groups, including a methyl group. All of these additions, including methylation, can affect the biological activity and biochemical properties of this important hormone [PMID 15749753]. The biological relevance of methyl IAA (MeIAA) is still under investigation. The addition of a methyl group to IAA converts it from an acid to a nonpolar compound and should enable it to cross membranes more easily. [PMID 18467465]. Some experiments suggest that MeIAA is an inactive form of IAA [PMID 18467465]. On the other hand, several studies have shown that the exogenous application of MeIAA can cause auxin-like phenotypic changes in plants, and, in some cases, the phenotypes are even stronger than when IAA is applied directly [PMID 16169896, 17926040]. Therefore, if MeIAA is inactive, this suggests that plants must have adequate levels of MeIAA methylesterase activity to convert exogenously applied MeIAA to IAA. Endogenous MeIAA, like methyl salicylate [PMID 17916738], may be a transport form of the hormone that is moved from its site of production to a site of auxin activity and then transformed into active IAA by methylesterases [PMID 18467465]. MeIAA is difficult to detect in plants [PMID 16169896, 18467465], and this compound only accumulates at very low levels in Arabidopsis [PMID 18367217] however it has been observed in a number of plant species (catalogued in KNApSAcK). In addition, the phenotypic effects caused by changes the levels of IAMT or MES activity in plants argue that this pathway is important for normal plant growth and development [PMID 16169896, 18467465]. Additional work will be needed to clarify the biological role of MeIAA and to identify the taxonomic distribution of this pathway that can reversibly methylate an important regulator of plant growth, development, and environmental response. Please note: Neither MeIAA nor MeIAA methylesterase activity have been experimentally verified in Populus trichocarpa or Picea glauca even though both have active IAA methyltransferases [PMID 17499822, 19369216]. However, it seems likely that the back reaction occurs. Notably, Populus trichocarpa and other Picea species do have predicted proteins with high similarity to the MeIAA methylesterase from Arabidopsis.
